Reaction: 2-Acyl-sn-glycero-3-phosphocholine (MNXM1108088) + Acyl-CoA (MNXM729259) = phosphatidylcholine(1+) (MNXM726687) + CoA (MNXM727276)
Not balanced or not checked.
Compounds:
- 2-Acyl-sn-glycero-3-phosphocholine (MNXM1108088; keggC:C04233), C9H20NO7P*, charge 1, SMILES [*]C(=O)O[C@H](CO)COP(=O)(O)OCC[N+](C)(C)C
- Acyl-CoA (MNXM729259; keggC:C00040), C22H35N7O17P3S*, charge 0, SMILES [*]C(=O)SCCNC(=O)CCNC(=O)[C@H](O)C(C)(C)COP(=O)(O)OP(=O)(O)OC[C@H]1O[C@@H](N2C=NC3=C2N=CN=C3N)[C@H](O)[C@@H]1OP(=O)(O)O
- phosphatidylcholine(1+) (MNXM726687; chebi:49183), C10H19NO8P*2, charge 1, SMILES [*]C(=O)OCC(COP(=O)(O)OCC[N+](C)(C)C)OC([*])=O
- CoA (MNXM727276; chebi:57287), C21H32N7O16P3S, charge -4, SMILES CC(C)(COP(=O)([O-])OP(=O)([O-])OC[C@H]1O[C@@H](N2C=NC3=C2N=CN=C3N)[C@H](O)[C@@H]1OP(=O)([O-])[O-])[C@@H](O)C(=O)NCCC(=O)NCCS

The same reaction in each source database:
- KEGG: Acyl-CoA + 2-Acyl-sn-glycero-3-phosphocholine <=> CoA + Phosphatidylcholine

Names: acyl-CoA:2-acyl-sn-glycero-3-phosphocholine O-acyltransferase; 2-acylglycerophosphocholine O-acyltransferase
EC numbers: 2.3.1.62 (2-acylglycerophosphocholine O-acyltransferase)
Source identifiers: KEGG R01319
MetaNetX MNXR147234
